EC 5.4.2.11: phosphoglycerate mutase (2,3-diphosphoglycerate-dependent) (BRENDA) (part 3 of 3)
Reaction: 2-phospho-D-glycerate = 3-phospho-D-glycerate

Xu, Z.; Gong, J.; Wang, C.; Wang, Y.; Song, Y.; Xu, W.; Liu, Z.; Liu, Y. The diagnostic value and functional roles of phosphoglycerate mutase 1 in glioma (2016), Oncol. Rep., 36, 2236-2244 .
Organisms: Homo sapiens
Protein: PGAM1 (P18669)
Natural substrates and products: 2-phospho-D-glycerate -> 3-phospho-D-glycerate
Function: malfunction (enzyme knockdown significantly inhibits glioma cell proliferation, promotes glioma cell apoptosis, induces S phase cell cycle arrest and inhibits glioma cell migration and invasion in vitro); physiological function (the enzyme is associated with the grade of glioma and is involved in the biological behavior of glioma cells)
Expression: up-regulated (the mRNA and protein expression of the enzyme is significantly greater in glioma than normal brain tissues)
Source tissue: brain; glioma cell; U-87 cell
Names used: PGAM1; phosphoglycerate mutase 1